Drg2 (MGI:MGI:1342307)
Organism: Mus musculus
Type: Gene Ontology causal activity model

Other statements:
- Drg2 (located in mitochondrion) [high throughput direct assay: PMID 18614015]